Asparagine synthetase [glutamine-hydrolyzing] (gene ASNS, UniProt P08243, HMDBP00583, locus 7q21.3); also called Cell cycle control protein TS11, Glutamine-dependent asparagine synthetase

Organism: Homo sapiens
Type: enzyme
EC: 3.5.1.2, 6.3.5.4
General function: Involved in asparagine synthase (glutamine-hydrolyzing) activity
Domains: GATase_2 (PF00310), Asn_synthase (PF00733), GATase_7 (PF13537)

Reactions:
reaction R00578 (experimental data)

Pathways:
Alanine, aspartate and glutamate metabolism (map00250); Aspartate Metabolism (SMP00067); Canavan Disease (SMP00175); Hypoacetylaspartia (SMP00192); L-asparagine biosynthesis; Nitrogen metabolism (map00910)

Associated metabolites:
L-Asparagine; L-Glutamine (PMID 17397190, 16164412, 17329242, 16870293, 16931516); L-Glutamic acid (PMID 17139284, 17016423); Adenosine monophosphate; L-Aspartic acid (PMID 17139284, 17016423); Pyrophosphate; Adenosine triphosphate; Famotidine; Water; Phosphate

Gene Ontology:
Biological process: liver development; activation of signaling protein activity involved in unfolded protein response; response to amino acid stimulus; response to toxin; asparagine biosynthetic process; cellular response to glucose starvation; cellular response to hormone stimulus; glutamine metabolic process; L-asparagine biosynthetic process; negative regulation of apoptotic process; positive regulation of mitotic cell cycle; response to follicle-stimulating hormone stimulus; response to light stimulus; response to mechanical stimulus; response to methotrexate
Cellular component: cytosol
Function: catalytic activity; ligase activity; ligase activity, forming carbon-nitrogen bonds; asparagine synthase (glutamine-hydrolyzing) activity; carbon-nitrogen ligase activity, with glutamine as amido-n-donor
Molecular function: ATP binding; cofactor binding; asparagine synthase (glutamine-hydrolyzing) activity
Process: metabolic process; cellular metabolic process; cellular amino acid and derivative metabolic process; cellular amino acid metabolic process; aspartate family amino acid metabolic process; asparagine metabolic process; asparagine biosynthetic process

References:
PMID 15489334, PMID 19608861, PMID 19413330, PMID 12690205, PMID 12853948, PMID 2886907, PMID 2565875, PMID 3470743, PMID 2569668, PMID 2564390, PMID 2573597